Relations of Homo sapiens CEP170 in Comparative Toxicogenomics Database, through Pathway Commons
Gene-to-gene relations here were derived automatically, often by joining two papers through a shared chemical. They need not mean that one gene acts on the other.

CEP170 has its expression controlled by TGFB1 [PMID 30165855].
CEP170 has its state changed by AQP7 [PMID 11972053, 32406909]; AQP9 [PMID 11972053, 19341753, 32406909]; AS3MT [PMID 28537708, 32406909]; CTSL [PMID 23968587, 32406909]; GSTO1 [PMID 16930657, 32406909]; OGA; PNP [PMID 12928150, 19248796, 32406909]; SLCO1B1 [PMID 16479312, 32406909].
CEP170 is affected by (-)-epigallocatechin 3-gallate [PMID 22079256]; 17beta-estradiol [PMID 22574217, 30165855]; FR900359 [PMID 37730182]; Selenium [PMID 19244175]; Vitamin E [PMID 19244175]; aflatoxin B1 [PMID 30157460]; aristolochic acid A [PMID 33212167]; arsenite(3-) [PMID 32406909]; benzo[a]pyrene diol epoxide I [PMID 19150397]; bisphenol F [PMID 31601247, 34186270]; caffeine [PMID 35688186]; cobalt dichloride [PMID 19320972, 19376846]; copper(II) sulfate [PMID 19549813]; coumarin [PMID 35688186]; enzyme inhibitor [PMID 23301498]; fulvestrant [PMID 31601247]; ivermectin [PMID 32959892]; piroxicam [PMID 21858171]; potassium chromate [PMID 22079256]; quercetin [PMID 35688186]; tert-butyl hydroperoxide [PMID 15336504]; trichloroethene [PMID 19109764]; valproic acid [PMID 23179753].
CEP170 is in a complex with G3BP1.